RDR1 (SGD:S000005907)
GO-CAM causal activity model. Organism: Saccharomyces cerevisiae S288C.

Annotated activities:
- RDR1 has DNA-binding transcription factor activity [mutant phenotype: PMID 11882665]
- RDR1 acts in response to xenobiotic stimulus [mutant phenotype: PMID 11882665]
- RDR1 has sequence-specific DNA binding [high throughput direct assay: PMID 19111667]
- RDR1 has zinc ion binding [automatically integrated combinatorial: PMID 30358795]
Other statements:
- RDR1 (located in nucleus) [curator inference: PMID 11882665]